C1orf50: innate immunity interactions
Curated in InnateDB. Organism: Homo sapiens.

- AHCY interacts with C1orf50 (physical association). two hybrid, PMID 25416956